The Lactocyclicin Q (Lactocyclicin Q) Family (TC 1.C.53)
========================================================

Transporter Classification Database family. Class 1: Channels/Pores; subclass 1.C: Pore-Forming Toxins (Proteins and Peptides). Superfamily: Q Bacterial Bacteriocin (BB) Superfamily. 19 transport systems.

1.C.53.1.1  Cyclic bacteriocin, Group I, Lactocyclicin Q (LycQ, 63 aas; 1 or 2 TMSs) (Sawa et al., 2009van Belkum et al., 2011)
  Example: LcyQ of Lactococcus sp-strain QU12 (B9ZZY0) [Firmicutes]
  Substrates: ion
  Protein: B9ZZY0 - Lactocyclicin Q - Lactococcus sp. QU 12 - 1 TMS

1.C.53.1.2  The Lactocyclin homologue of 83 aas and 2 TMSs.
  Example: Lactocyclicin homologue of Streptococcus mutans (C6STH0) [Firmicutes]
  Substrates: ion
  Protein: C6STH0 - Putative uncharacterized protein - Streptococcus mutans serotype c (strain NN2025) - 2 TMS
  PMIDs: 19656368
  Pfam: PF10439

1.C.53.1.3  Uncharacterized protein of 85 aas and 2 TMSs
  Example: UP of Streptococcus macacae
  Protein: G5JYW4 - Uncharacterized protein - Streptococcus macacae NCTC 11558 - 2 TMS

1.C.53.1.4  Bacteriocin cerein 7B family protein of 91 aas and 2 TMSs
  Example: Bacteriocin of Streptococcus sobrinus
  Substrates: ion
  Protein: U2JAA3 - Bacteriocin cerein 7B family protein - Streptococcus sobrinus W1703 - 2 TMS

1.C.53.1.5  Putative toxic protein of 91 aas and 2 TMSs
  Example: Toxin of Pseudoxanthomonas sp.
  Substrates: ion
  Protein: WP_028915076 - WP_028915076.1 MULTISPECIES: hypothetical protein - Pseudoxanthomonas - 2 TMS

1.C.53.1.6  Uncharacterized protein of 117 aas and 2 TMSs
  Example: UP of Xenorhabdus bovienii
  Protein: WP_051862993 - WP_051862993.1 hypothetical protein - Xenorhabdus bovienii - 1 TMS

1.C.53.1.7  Uncharacterized protein of 96 aas and 1 TMS.
  Example: UP of Yokenella regensburgei
  Protein: G9Z5W2 - Uncharacterized protein - Yokenella regensburgei ATCC 43003 - 1 TMS

1.C.53.1.8  Uncharacterized protein of 72 aas and 2 TMSs.
  Example: UP of Xanthomonas albilineans
  Protein: D2U9T3 - Uncharacterized protein - Xanthomonas albilineans (strain GPE PC73 / CFBP 7063) - 2 TMS

1.C.53.2.1  DUF1269 domain containing protein of 152 aas and 2 TMSs.
  Example: DUF1269 protein of Flavobacterium limnosediminis
  Protein: WP_023578614.1 - hypothetical protein - Flavobacterium limnosediminis - 2 TMS

1.C.53.2.2  General stress protein of 179 aas and 2 TMSs.
  Example: GSP of Plectolyngbya sp. WJT66-NPBG17 (algae metagenome)
  Protein: MBW4444826.1 - general stress protein - Plectolyngbya sp. WJT66-NPBG17 - 2 TMS

1.C.53.2.3  ChaB family protein of 257 aas and 2 TM
  Example: ChaB of Cylindrospermum stagnale
  Protein: WP_015328510.1 - ChaB family protein - Cylindrospermum stagnale - 2 TMS

1.C.53.2.4  Magnesium transporter of 154 aas and 2 TMSs.
  Example: Mg2+ transporter of Brevibacterium rongguiense
  Protein: WP_160954202 - WP_160954202.1 magnesium transporter - Brevibacterium rongguiense - 2 TMS

1.C.53.2.5  DUF1269 domain-containing protein of 175 aas and 2 TMSs.
  Example: DUF1269 domain protein of Granulicella sp. 5B5
  Protein: QMV19914.1 - DUF1269 domain-containing protein - Granulicella sp. 5B5 - 2 TMS

1.C.53.2.6  Uncharacterized protein of 163 aas and 2 TMSs.
  Example: UP of Gloeothece citriformis
  Protein: WP_015955232.1 - hypothetical protein - Gloeothece citriformis - 2 TMS

1.C.53.2.7  Uncharacterized protein of 160 aas and 2 TMSs.
  Example: UP of Nonomuraea phyllanthi
  Protein: WP_139636389.1 - hypothetical protein - Nonomuraea phyllanthi - 2 TMS

1.C.53.2.8  Signal transduction histidine kinase LytS of 227 aas and 2 TM
  Example: Putative his kinase of Gloeocapsopsis dulcis
  Protein: WP_105218661.1 - signal transduction histidine kinase LytS - Gloeocapsopsis dulcis - 3 TMS

1.C.53.2.9  Uncharacterized protein of 257 aas and 2 TMSs
  Example: UP of Varibaculum massiliense
  Protein: WP_071129815.1 - hypothetical protein - Varibaculum massiliense - 1 TMS

1.C.53.2.10  Membrane protein, Rv1234, of 175 aas and 2 TMSs. It is a non-essential protein that is induced during dormancy. A homologue in Micrococcus luteus, called Hyp730 (TC# 1.C.53.2.11), has been studied. Structural homology comparisons showed that Hyp730 is highly conserved and non-redundant in G+C rich Actinobacteria and other bacteria, and might be involved, under stress conditions, in an energy-saving process involving respiration during dormancy (Fannin et al. 2021).
  Example: Rv1234 of Mycobacterium tuberculosis
  Protein: Rv1234 (O50451) - Probable transmembrane protein - Mycobacterium tuberculosis (strain ATCC 25618 / H37Rv) - 2 TMS

1.C.53.2.11  Functionally uncharacterized protein of 175 aas and 2 TMSs, Hyp730. It is a non-essential protein that is induced during dormancy. Structural homology comparisons showed that Hyp730 is highly conserved and non-redundant in G+C rich Actinobacteria and might be involved, under stress conditions, in an energy-saving process in respiration during dormancy (Fannin et al. 2021).
  Example: Hyp730 of Micrococcus luteus
  Protein: WP_010079730.1 - hypothetical protein - Micrococcus luteus - 2 TMS